C1c-C1c:*-*:C1b+C5a+N1b-C1b+C5a+N1b
KEGG reaction class RC02119 (atom-type changes at the reaction centre, the different atoms and the matched atoms)

Substrate-product pairs
* omega-Agatoxin IVC / omega-Agatoxin IVB

Reactions
* omega-Agatoxin IVC <=> omega-Agatoxin IVB (R05175)
